Ligand: LPAR1
Organism: Homo sapiens
Protein name: Lysophosphatidic acid receptor 1

Receptors in cell-cell communication lists:
ADGRE5 (Adhesion G protein-coupled receptor E5): listed by CellChatDB v2, CellPhoneDB v5, ICELLNET v2; ADGRE signalling; cell-cell contact; Signaling by Lysophosphatidic acid receptor; receptor-receptor; Adhesion GPCR; PMID 31462748, 21978933